Pathway: pyruvate fermentation to lactate
Organism: Priestia megaterium (Bacillus megaterium)

Class: Fermentation

Sub-pathway: (S)-lactate from pyruvate
Step 1 of 1: L-lactate dehydrogenase, gene ldh, UniProt P00345, EC 1.1.1.27
  (S)-lactate + NAD(+) = pyruvate + NADH + H(+) [RHEA:23444]
  Regulation: Allosterically activated by fructose 1,6-bisphosphate (FBP).
  Location: Cytoplasm
  Evidence for the pathway: by sequence model
